Organism: Aspergillus aculeatus (strain ATCC 16872 / CBS 172.66 / WB 5094)

Member: Hydrolase acrC, gene acrC, UniProt P9WEZ7, EC 3.7.1.-
  Function: Hydrolase; part of the cluster that mediates the biosynthesis of acurin A, a highly reduced polyketide coupled to a serine via a peptide bond (PubMed:32234543). The activities of the highly reducing polyketide synthase acrA and the nonribosomal peptide synthetase acrB are collectively responsible for the synthesis of the acurin A core structure with a heptaketide backbone produced by acrA covalently fused to a L-serine by acrB (PubMed:32234543). After the formation of the PK-NRP hybrid product, it is detached from acrB by reductive release to set up the formation of the lactam ring by aldol condensation (Probable). The hydrolyase acrC then catalyzes water loss to generate a double bond in the ring (Probable). This double bond is probably reduced, which is followed by three oxidations at C-22 to generate the carboxylic acid moiety, involving probably the FAD-binding monooxygenase acrE and the cytochrome P450 monooxygenases acrD and acrF (Probable). Finally, a last methylation step performed by the O-methyltransferase acrG leads to the production of acurin A (Probable).
  Evidence for the pathway: experimental (PMID:32234543)
Member: Cytochrome P450 monooxygenase acrD, gene acrD, UniProt A0A1L9WQP6, EC 1.-.-.-
  Cofactors: heme
  Location: Membrane; Single-pass membrane protein
  Function: Cytochrome P450 monooxygenase; part of the cluster that mediates the biosynthesis of acurin A, a highly reduced polyketide coupled to a serine via a peptide bond (PubMed:32234543). The activities of the highly reducing polyketide synthase acrA and the nonribosomal peptide synthetase acrB are collectively responsible for the synthesis of the acurin A core structure with a heptaketide backbone produced by acrA covalently fused to a L-serine by acrB (PubMed:32234543). After the formation of the PK-NRP hybrid product, it is detached from acrB by reductive release to set up the formation of the lactam ring by aldol condensation (Probable). The hydrolyase acrC then catalyzes water loss to generate a double bond in the ring (Probable). This double bond is probably reduced, which is followed by three oxidations at C-22 to generate the carboxylic acid moiety, involving probably the FAD-binding monooxygenase acrE and the cytochrome P450 monooxygenases acrD and acrF (Probable). Finally, a last methylation step performed by the O-methyltransferase acrG leads to the production of acurin A (Probable).
  Evidence for the pathway: experimental (PMID:32234543)
Member: FAD-binding monooxygenase acrE, gene acrE, UniProt A0A1L9WQQ1, EC 1.14.13.-
  Cofactors: FAD
  Function: FAD-binding monooxygenase; part of the cluster that mediates the biosynthesis of acurin A, a highly reduced polyketide coupled to a serine via a peptide bond (PubMed:32234543). The activities of the highly reducing polyketide synthase acrA and the nonribosomal peptide synthetase acrB are collectively responsible for the synthesis of the acurin A core structure with a heptaketide backbone produced by acrA covalently fused to a L-serine by acrB (PubMed:32234543). After the formation of the PK-NRP hybrid product, it is detached from acrB by reductive release to set up the formation of the lactam ring by aldol condensation (Probable). The hydrolyase acrC then catalyzes water loss to generate a double bond in the ring (Probable). This double bond is probably reduced, which is followed by three oxidations at C-22 to generate the carboxylic acid moiety, involving probably the FAD-binding monooxygenase acrE and the cytochrome P450 monooxygenases acrD and acrF (Probable). Finally, a last methylation step performed by the O-methyltransferase acrG leads to the production of acurin A (Probable).
  Evidence for the pathway: experimental (PMID:32234543)
Member: Cytochrome P450 monooxygenase acrF, gene acrF, UniProt A0A1L9WQW4, EC 1.-.-.-
  Cofactors: heme
  Function: Cytochrome P450 monooxygenase; part of the cluster that mediates the biosynthesis of acurin A, a highly reduced polyketide coupled to a serine via a peptide bond (PubMed:32234543). The activities of the highly reducing polyketide synthase acrA and the nonribosomal peptide synthetase acrB are collectively responsible for the synthesis of the acurin A core structure with a heptaketide backbone produced by acrA covalently fused to a L-serine by acrB (PubMed:32234543). After the formation of the PK-NRP hybrid product, it is detached from acrB by reductive release to set up the formation of the lactam ring by aldol condensation (Probable). The hydrolyase acrC then catalyzes water loss to generate a double bond in the ring (Probable). This double bond is probably reduced, which is followed by three oxidations at C-22 to generate the carboxylic acid moiety, involving probably the FAD-binding monooxygenase acrE and the cytochrome P450 monooxygenases acrD and acrF (Probable). Finally, a last methylation step performed by the O-methyltransferase acrG leads to the production of acurin A (Probable).
  Evidence for the pathway: experimental (PMID:32234543)
Member: O-methyltransferase acrG, gene acrG, UniProt A0A1L9WQN9, EC 2.1.1.-
  Function: O-methyltransferase; part of the cluster that mediates the biosynthesis of acurin A, a highly reduced polyketide coupled to a serine via a peptide bond (PubMed:32234543). The activities of the highly reducing polyketide synthase acrA and the nonribosomal peptide synthetase acrB are collectively responsible for the synthesis of the acurin A core structure with a heptaketide backbone produced by acrA covalently fused to a L-serine by acrB (PubMed:32234543). After the formation of the PK-NRP hybrid product, it is detached from acrB by reductive release to set up the formation of the lactam ring by aldol condensation (Probable). The hydrolyase acrC then catalyzes water loss to generate a double bond in the ring (Probable). This double bond is probably reduced, which is followed by three oxidations at C-22 to generate the carboxylic acid moiety, involving probably the FAD-binding monooxygenase acrE and the cytochrome P450 monooxygenases acrD and acrF (Probable). Finally, a last methylation step performed by the O-methyltransferase acrG leads to the production of acurin A (Probable).
  Evidence for the pathway: experimental (PMID:32234543)
Member: 6-methylsalicylic acid synthase acuA, gene acuA, UniProt A0A1L9WN37, EC 2.3.1.165
  3 malonyl-CoA + acetyl-CoA + NADPH + 3 H(+) => 6-methylsalicylate + 3 CO2 + NADP(+) + 4 CoA + H2O [RHEA:12240] PMID:26374386
  Location: Cytoplasm, cytosol
  Evidence for the pathway: experimental (PMID:26374386)
Member: 6-methylsalicylic acid decarboxylase acuB, gene acuB, UniProt A0A1L9WN60, EC 4.1.1.52
  6-methylsalicylate + H(+) => 3-methylphenol + CO2 [RHEA:23112] PMID:26374386
  Location: Cytoplasm, cytosol
  Evidence for the pathway: curator inference (PMID:26374386)
Member: Cytochrome P450 monooxygenase acuC, gene acuC, UniProt A0A1L9WN31, EC 1.-.-.-
  3-methylphenol + reduced [NADPH--hemoprotein reductase] + O2 => 3-hydroxybenzyl alcohol + oxidized [NADPH--hemoprotein reductase] + H2O + H(+) [RHEA:62208] PMID:26374386
  Cofactors: heme
  Location: Endoplasmic reticulum membrane; Single-pass membrane protein
  Evidence for the pathway: curator inference (PMID:26374386)
Member: Cytochrome P450 monooxygenase acuD, gene acuD, UniProt A0A1L9WN72, EC 1.-.-.-
  3-hydroxybenzyl alcohol + reduced [NADPH--hemoprotein reductase] + O2 => gentisyl alcohol + oxidized [NADPH--hemoprotein reductase] + H2O + H(+) [RHEA:62212] PMID:26374386
  Cofactors: heme
  Location: Endoplasmic reticulum membrane; Single-pass membrane protein
  Evidence for the pathway: curator inference (PMID:26374386)
Member: Oxidoreductase acuE, gene acuE, UniProt A0A1L9WN23, EC 1.-.-.-
  Function: Oxidoreductase; part of the gene cluster that mediates the biosynthesis of aculins (PubMed:26374386). The pathway begins with the synthesis of 6-methylsalicylic acid by the polyketide synthase (PKS) acuA via condensation of acetate and malonate units (PubMed:26374386). The 6-methylsalicylic acid decarboxylase acuB then catalyzes the decarboxylation of 6-methylsalicylic acid to yield m-cresol (also known as 3-methylphenol) (Probable). These first reactions occur in the cytosol (By similarity). The intermediate m-cresol is then transported into the endoplasmic reticulum where the cytochrome P450 monooxygenase acuC converts it to m-hydroxybenzyl alcohol, which is further converted to gentisyl alcohol by the cytochrome P450 monooxygenase acuD (Probable). Gentisyl alcohol is further oxidized by the oxidoreductase acuE that probably catalyzes hydroxylation of the aromatic ring (Probable). The aromatic system might then be opened by oxidation through a Baeyer-Villiger type of oxidation, which could be catalyzed by acuF, with the carboxylic acid at C-1 subsequently reduced to an aldehyde by acuG (Probable). Subsequently, a hemiacetal is formed, before the dehydrogenase acuH would reduce the double bond between C-4 and C-6 (Probable). Finally, keto-enol tautomerism results in formation of aculinic acid, which exists as two diastereomers (both R/S configurations at C-1) by non-enzymatic hemiacetal formation (Probable). The carboxypeptidase acuI could be involved in the linking of aculinic acid to an aculene A moiety produced by the aculene biosynthesis cluster and which leads to the production of aculin A (Probable). AcuI may also be involved in the attachment of proline to aculinic acid to form epi-aculins A and B (Probable).
  Evidence for the pathway: curator inference (PMID:26374386)
Member: Oxidoreductase acuF, gene acuF, UniProt P9WF00, EC 1.-.-.-
  Function: Oxidoreductase; part of the gene cluster that mediates the biosynthesis of aculins (PubMed:26374386). The pathway begins with the synthesis of 6-methylsalicylic acid by the polyketide synthase (PKS) acuA via condensation of acetate and malonate units (PubMed:26374386). The 6-methylsalicylic acid decarboxylase acuB then catalyzes the decarboxylation of 6-methylsalicylic acid to yield m-cresol (also known as 3-methylphenol) (Probable). These first reactions occur in the cytosol (By similarity). The intermediate m-cresol is then transported into the endoplasmic reticulum where the cytochrome P450 monooxygenase acuC converts it to m-hydroxybenzyl alcohol, which is further converted to gentisyl alcohol by the cytochrome P450 monooxygenase acuD (Probable). Gentisyl alcohol is further oxidized by the oxidoreductase acuE that probably catalyzes hydroxylation of the aromatic ring (Probable). The aromatic system might then be opened by oxidation through a Baeyer-Villiger type of oxidation, which could be catalyzed by acuF, with the carboxylic acid at C-1 subsequently reduced to an aldehyde by acuG (Probable). Subsequently, a hemiacetal is formed, before the dehydrogenase acuH would reduce the double bond between C-4 and C-6 (Probable). Finally, keto-enol tautomerism results in formation of aculinic acid, which exists as two diastereomers (both R/S configurations at C-1) by non-enzymatic hemiacetal formation (Probable). The carboxypeptidase acuI could be involved in the linking of aculinic acid to an aculene A moiety produced by the aculene biosynthesis cluster and which leads to the production of aculin A (Probable). AcuI may also be involved in the attachment of proline to aculinic acid to form epi-aculins A and B (Probable).
  Evidence for the pathway: curator inference (PMID:26374386)
Member: GMC-type oxidoreductase acuG, gene acuG, UniProt A0A1L9WN49, EC 1.1.-.-
  Cofactors: FAD
  Function: GMC-type oxidoreductase; part of the gene cluster that mediates the biosynthesis of aculins (PubMed:26374386). The pathway begins with the synthesis of 6-methylsalicylic acid by the polyketide synthase (PKS) acuA via condensation of acetate and malonate units (PubMed:26374386). The 6-methylsalicylic acid decarboxylase acuB then catalyzes the decarboxylation of 6-methylsalicylic acid to yield m-cresol (also known as 3-methylphenol) (Probable). These first reactions occur in the cytosol (By similarity). The intermediate m-cresol is then transported into the endoplasmic reticulum where the cytochrome P450 monooxygenase acuC converts it to m-hydroxybenzyl alcohol, which is further converted to gentisyl alcohol by the cytochrome P450 monooxygenase acuD (Probable). Gentisyl alcohol is further oxidized by the oxidoreductase acuE that probably catalyzes hydroxylation of the aromatic ring (Probable). The aromatic system might then be opened by oxidation through a Baeyer-Villiger type of oxidation, which could be catalyzed by acuF, with the carboxylic acid at C-1 subsequently reduced to an aldehyde by acuG (Probable). Subsequently, a hemiacetal is formed, before the dehydrogenase acuH would reduce the double bond between C-4 and C-6 (Probable). Finally, keto-enol tautomerism results in formation of aculinic acid, which exists as two diastereomers (both R/S configurations at C-1) by non-enzymatic hemiacetal formation (Probable). The carboxypeptidase acuI could be involved in the linking of aculinic acid to an aculene A moiety produced by the aculene biosynthesis cluster and which leads to the production of aculin A (Probable). AcuI may also be involved in the attachment of proline to aculinic acid to form epi-aculins A and B (Probable).
  Evidence for the pathway: curator inference (PMID:26374386)
Member: Dehydrogenase acuH, gene acuH, UniProt P9WEZ9, EC 1.-.-.-
  Function: Dehydrogenase; part of the gene cluster that mediates the biosynthesis of aculins (PubMed:26374386). The pathway begins with the synthesis of 6-methylsalicylic acid by the polyketide synthase (PKS) acuA via condensation of acetate and malonate units (PubMed:26374386). The 6-methylsalicylic acid decarboxylase acuB then catalyzes the decarboxylation of 6-methylsalicylic acid to yield m-cresol (also known as 3-methylphenol) (Probable). These first reactions occur in the cytosol (By similarity). The intermediate m-cresol is then transported into the endoplasmic reticulum where the cytochrome P450 monooxygenase acuC converts it to m-hydroxybenzyl alcohol, which is further converted to gentisyl alcohol by the cytochrome P450 monooxygenase acuD (Probable). Gentisyl alcohol is further oxidized by the oxidoreductase acuE that probably catalyzes hydroxylation of the aromatic ring (Probable). The aromatic system might then be opened by oxidation through a Baeyer-Villiger type of oxidation, which could be catalyzed by acuF, with the carboxylic acid at C-1 subsequently reduced to an aldehyde by acuG (Probable). Subsequently, a hemiacetal is formed, before the dehydrogenase acuH would reduce the double bond between C-4 and C-6 (Probable). Finally, keto-enol tautomerism results in formation of aculinic acid, which exists as two diastereomers (both R/S configurations at C-1) by non-enzymatic hemiacetal formation (Probable). The carboxypeptidase acuI could be involved in the linking of aculinic acid to an aculene A moiety produced by the aculene biosynthesis cluster and which leads to the production of aculin A (Probable). AcuI may also be involved in the attachment of proline to aculinic acid to form epi-aculins A and B (Probable).
  Evidence for the pathway: curator inference (PMID:26374386)
Member: Serine-type carboxypeptidase acuI, gene acuI, UniProt A0A1L9WN42, EC 3.4.16.-
  Function: Serine-type carboxypeptidase; part of the gene cluster that mediates the biosynthesis of aculins (PubMed:26374386). The pathway begins with the synthesis of 6-methylsalicylic acid by the polyketide synthase (PKS) acuA via condensation of acetate and malonate units (PubMed:26374386). The 6-methylsalicylic acid decarboxylase acuB then catalyzes the decarboxylation of 6-methylsalicylic acid to yield m-cresol (also known as 3-methylphenol) (Probable). These first reactions occur in the cytosol (By similarity). The intermediate m-cresol is then transported into the endoplasmic reticulum where the cytochrome P450 monooxygenase acuC converts it to m-hydroxybenzyl alcohol, which is further converted to gentisyl alcohol by the cytochrome P450 monooxygenase acuD (Probable). Gentisyl alcohol is further oxidized by the oxidoreductase acuE that probably catalyzes hydroxylation of the aromatic ring (Probable). The aromatic system might then be opened by oxidation through a Baeyer-Villiger type of oxidation, which could be catalyzed by acuF, with the carboxylic acid at C-1 subsequently reduced to an aldehyde by acuG (Probable). Subsequently, a hemiacetal is formed, before the dehydrogenase acuH would reduce the double bond between C-4 and C-6 (Probable). Finally, keto-enol tautomerism results in formation of aculinic acid, which exists as two diastereomers (both R/S configurations at C-1) by non-enzymatic hemiacetal formation (Probable). The carboxypeptidase acuI could be involved in the linking of aculinic acid to an aculene A moiety produced by the aculene biosynthesis cluster and which leads to the production of aculin A (Probable). AcuI may also be involved in the attachment of proline to aculinic acid to form epi-aculins A and B (Probable).
  Evidence for the pathway: curator inference (PMID:26374386)
Member: Dioxygenase aneA, gene aneA, UniProt A0A1L9WUX8, EC 1.14.11.-
  aculene D + 2-oxoglutarate + O2 => aculene C + succinate + CO2 + H2O [RHEA:65112] PMID:31618514
  aculene B + 2-oxoglutarate + O2 => aculene A + succinate + CO2 + H2O [RHEA:65116] PMID:31618514
  Cofactors: Fe cation
  Evidence for the pathway: experimental (PMID:31618514)
Member: Nonribosomal peptide synthetase aneB, gene aneB, UniProt A0A1L9WUW3, EC 6.2.1.53
  holo-[peptidyl-carrier protein] + L-proline + ATP => L-prolyl-[peptidyl-carrier protein] + AMP + diphosphate [RHEA:11656] PMID:31618514
  Evidence for the pathway: experimental (PMID:31618514)
Member: Terpene cyclase aneC, gene aneC, UniProt A0A1L9WUI2, EC 4.2.3.-
  (2E,6E)-farnesyl diphosphate => dauca-4,7-diene + diphosphate [RHEA:65072] PMID:31618514
  Cofactors: Mg(2+)
  Function: Terpene cyclase; part of the gene cluster that mediates the biosynthesis of aculenes, a unique type of norsesquiterpenes that contain a nordaucane skeleton linked to an L-proline moiety and are of mixed biosynthetic origin (PubMed:31618514). The pathway begins with the synthesis of dauca-4,7-diene by the terpene cyclase aneC using farnesyl pyrophosphate (FPP) as substrate (PubMed:31618514). The cytochrome P450 monooxygenase aneF then performs the initial oxidation at C-12 of dauca-4,7-diene to yield asperaculane D (PubMed:31618514). Asperaculane D is substrate of the cytochrome P450 monooxygenase aneD for C-10 hydroxylation to yield asperaculane E (PubMed:31618514). The cytochrome P450 monooxygenase aneG then converts asperaculane E into aculene D via C-2 oxidation (PubMed:31618514). The monomodular nonribosomal peptide synthtase aneB adenylates L-proline and the thiohydrolase aneE transfers this activated L-proline derivative to aculenes D and C to produce respectively aculenes B and A (PubMed:31618514). The dioxygenase aneA converts aculene D into aculene C, and aculene B into aculene A by introducing the 5,6-alkene moiety (PubMed:31618514). Asperculanes A, B, C and F, as well as 14-prolyl asperculane C, might be shunt products of the pathway (PubMed:31618514).
  Evidence for the pathway: experimental (PMID:31618514)
Member: Cytochrome P450 monooxygenase aneD, gene aneD, UniProt A0A1L9WUS5, EC 1.-.-.-
  asperaculane D + reduced [NADPH--hemoprotein reductase] + O2 => asperaculane E + oxidized [NADPH--hemoprotein reductase] + H2O + H(+) [RHEA:65080] PMID:31618514
  Cofactors: heme
  Location: Membrane; Single-pass membrane protein
  Function: Cytochrome P450 monooxygenase; part of the gene cluster that mediates the biosynthesis of aculenes, a unique type of norsesquiterpenes that contain a nordaucane skeleton linked to an L-proline moiety and are of mixed biosynthetic origin (PubMed:31618514). The pathway begins with the synthesis of dauca-4,7-diene by the terpene cyclase aneC using farnesyl pyrophosphate (FPP) as substrate (PubMed:31618514). The cytochrome P450 monooxygenase aneF then performs the initial oxidation at C-12 of dauca-4,7-diene to yield asperaculane D (PubMed:31618514). Asperaculane D is substrate of the cytochrome P450 monooxygenase aneD for C-10 hydroxylation to yield asperaculane E (PubMed:31618514). The cytochrome P450 monooxygenase aneG then converts asperaculane E into aculene D via C-2 oxidation (PubMed:31618514). The monomodular nonribosomal peptide synthtase aneB adenylates L-proline and the thiohydrolase aneE transfers this activated L-proline derivative to aculenes D and C to produce respectively aculenes B and A (PubMed:31618514). The dioxygenase aneA converts aculene D into aculene C, and aculene B into aculene A by introducing the 5,6-alkene moiety (PubMed:31618514). Asperculanes A, B, C and F, as well as 14-prolyl asperculane C, might be shunt products of the pathway (PubMed:31618514).
  Evidence for the pathway: experimental (PMID:31618514)
Member: Thiohydrolase aneE, gene aneE, UniProt A0A1L9WUI4, EC 3.1.-.-
  aculene D + L-prolyl-[peptidyl-carrier protein] => aculene B + holo-[peptidyl-carrier protein] [RHEA:65104] PMID:31618514
  aculene C + L-prolyl-[peptidyl-carrier protein] => aculene A + holo-[peptidyl-carrier protein] [RHEA:65108] PMID:31618514
  Function: Thiohydrolase; part of the gene cluster that mediates the biosynthesis of aculenes, a unique type of norsesquiterpenes that contain a nordaucane skeleton linked to an L-proline moiety and are of mixed biosynthetic origin (PubMed:31618514). The pathway begins with the synthesis of dauca-4,7-diene by the terpene cyclase aneC using farnesyl pyrophosphate (FPP) as substrate (PubMed:31618514). The cytochrome P450 monooxygenase aneF then performs the initial oxidation at C-12 of dauca-4,7-diene to yield asperaculane D (PubMed:31618514). Asperaculane D is substrate of the cytochrome P450 monooxygenase aneD for C-10 hydroxylation to yield asperaculane E (PubMed:31618514). The cytochrome P450 monooxygenase aneG then converts asperaculane E into aculene D via C-2 oxidation (PubMed:31618514). The monomodular nonribosomal peptide synthtase aneB adenylates L-proline and the thiohydrolase aneE transfers this activated L-proline derivative to aculenes D and C to produce respectively aculenes B and A (PubMed:31618514). The dioxygenase aneA converts aculene D into aculene C, and aculene B into aculene A by introducing the 5,6-alkene moiety (PubMed:31618514). Asperculanes A, B, C and F, as well as 14-prolyl asperculane C, might be shunt products of the pathway (PubMed:31618514).
  Evidence for the pathway: experimental (PMID:31618514)
Member: Cytochrome P450 monooxygenase aneF, gene aneF, UniProt A0A1L9WVI3, EC 1.-.-.-
  dauca-4,7-diene + 3 reduced [NADPH--hemoprotein reductase] + 3 O2 => asperaculane D + 3 oxidized [NADPH--hemoprotein reductase] + 4 H2O + 4 H(+) [RHEA:65076] PMID:31618514
  Cofactors: heme
  Location: Membrane; Single-pass membrane protein
  Evidence for the pathway: experimental (PMID:31618514)
Member: Cytochrome P450 monooxygenase aneG, gene aneG, UniProt A0A1L9WUV2, EC 1.-.-.-
  asperaculane E + reduced [NADPH--hemoprotein reductase] + O2 => asperaculane G + oxidized [NADPH--hemoprotein reductase] + H2O + H(+) [RHEA:65088] PMID:31618514
  asperaculane G + reduced [NADPH--hemoprotein reductase] + O2 => aculene D + oxidized [NADPH--hemoprotein reductase] + CO2 + 2 H2O [RHEA:65092] PMID:31618514
  asperaculane E + 2 reduced [NADPH--hemoprotein reductase] + 2 O2 => aculene D + 2 oxidized [NADPH--hemoprotein reductase] + CO2 + 3 H2O + H(+) [RHEA:65084] PMID:31618514
  Cofactors: heme
  Location: Membrane; Single-pass membrane protein
  Evidence for the pathway: experimental (PMID:31618514)
Member: Proline iminopeptidase aneH, gene aneH, UniProt A0A1L9WUM2, EC 3.4.11.5
  Release of N-terminal proline from a peptide.
  Location: Cytoplasm
  Function: Proline iminopeptidase; part of the gene cluster that mediates the biosynthesis of aculenes, a unique type of norsesquiterpenes that contain a nordaucane skeleton linked to an L-proline moiety and are of mixed biosynthetic origin (PubMed:31618514). The pathway begins with the synthesis of dauca-4,7-diene by the terpene cyclase aneC using farnesyl pyrophosphate (FPP) as substrate (PubMed:31618514). The cytochrome P450 monooxygenase aneF then performs the initial oxidation at C-12 of dauca-4,7-diene to yield asperaculane D (PubMed:31618514). Asperaculane D is substrate of the cytochrome P450 monooxygenase aneD for C-10 hydroxylation to yield asperaculane E (PubMed:31618514). The cytochrome P450 monooxygenase aneG then converts asperaculane E into aculene D via C-2 oxidation (PubMed:31618514). The monomodular nonribosomal peptide synthtase aneB adenylates L-proline and the thiohydrolase aneE transfers this activated L-proline derivative to aculenes D and C to produce respectively aculenes B and A (PubMed:31618514). The dioxygenase aneA converts aculene D into aculene C, and aculene B into aculene A by introducing the 5,6-alkene moiety (PubMed:31618514). Asperculanes A, B, C and F, as well as 14-prolyl asperculane C, might be shunt products of the pathway (PubMed:31618514).
  Evidence for the pathway: curator inference (PMID:31618514)

Pathway: Secondary metabolite biosynthesis in Aspergillus aculeatus (strain ATCC 16872 / CBS 172.66 / WB 5094). (part 2 of 2)
